Ligand: urocortin 2
Type: peptide

Targets:
CRF1 receptor [CRHR1] (agonist, full agonist; pKd 5.3-5.4; human; PMID 15450949)
CRF2 receptor [Crhr2] (agonist, full agonist; pKd 9.3; mouse; PMID 11416224, 11226328)
CRF2 receptor [Crhr2] (agonist, full agonist; pKd 8.8; rat; PMID 11416224)
CRF2 receptor [CRHR2] (agonist, full agonist, selective; pKd 8.5-8.6; human; PMID 15450949)